Pathway figure: MAPK and PI3K/AKT/mTOR pathway interactions in melanocytic tumors
Paper: An update on molecular alterations in melanocytic tumors with emphasis on Spitzoid lesions. Emmanouil Dimonitsas, et al. Ann Transl Med. 2018 Jun;6(12):249. PMC6046302, F1
Candidate Homo sapiens genes, from OCR of the figure and alias matching: GNA11, GNAQ, PTEN, PDK1, BRAF

Caption: MAPK and PI3K/AKT/mTOR pathway interactions in melanocytic tumors. Extracellular growth factors trigger the dimerisation of receptor tyrosine kinases (ALK, NTRK1, RET, ROS1, MET or KIT), leading to autophosphorylation and activation of intracellular signaling cascades such as the MAPK/ERK or the PI3K/AKT/mTOR pathway. Among a variety of other functions, these signaling pathways increase cell proliferation and survival. BRAF serves as a mitotic signal transporter in the MAPK pathway causing activation and phosphorylation of MEK which in turn phosphorylates and activates ERK. Activation of PI3K/AKT/mTOR pathway is propagated through PI3K which catalyses the production of PIP3. The later binds to PDK1 and AKT allowing of both proteins to the cell membrane, followed by their activation. As a consequence of this co localization, AKT is fully activated. PI3K is antagonized by PTEN through dephosphorylation of PIP3, thereby preventing AKT activation. Upon activation, AKT in turn activates mTOR involved in the translation machinery through inactivation of 4E-BP1, the repressor of mRNA translation, and activation of S6K1, the promoter of mRNA translation. PI3K/AKT/mTOR can interact directly or indirectly with the MAPK pathway. NRAS plays an important role in both pathways. Mutations in GNAQ, GNA11, and BRAF lead to activation of the MAPK pathway only, while mutations in KIT and NRAS can activate both pathways. In addition, GNAQ, GNA11 as well as KIT mutations activate PKC which is a negative regulator of AKT. Different inhibitors can be applied in targeted therapy of advanced melanoma patients, and their points of action are indicated as strokes. Dashed arrows indicate indirect or probable interactions between molecules.
